RANBP9 (RAN binding protein 9)
Signalling relations curated in SPIKE. Organism: Homo sapiens.

- Upstream: ATM regulates (effect not stated) RANBP9 by phosphorylation [Matsuoka 2007, PMID 17525332]
- Interacts with: APC (Y2H) [PMID 20936779]; DISC1 (Y2H) [PMID 12812986, 17145710]; IKBKG [PMID 14743216]; UCHL1 (Y2H) [PMID 17145710]; ITGB2 [PMID 14722085]; DYRK1B (Y2H) [PMID 14500717, 17145710]; MET (Y2H) [PMID 12147692]; S100A7 (Y2H) [PMID 12421467, 17145710]; AR (IP) [PMID 12361945, 16713569]; PRKAB1 (IP) [PMID 17353931]; PRKACA (Y2H) [PMID 20936779]; WNK1 (Y2H) [PMID 20936779]; TSC22D1 (IP) [PMID 17353931]; SMAD3 (Y2H) [PMID 15231748]; SMAD2 (Y2H) [PMID 15231748]; SMAD9 (Y2H) [PMID 15231748]; UBE2Z (Y2H) [PMID 19549727]; RNPS1 (Y2H) [PMID 17145710, 17353931]; ITGAL [PMID 14722085]; UBE2C (Y2H) [PMID 19549727]; TFRC [PMID 14722085]